A compound

[Properties]
  Formula: C4H7N2O4R(C2H2NOR)n

[Reactions]
  this compound <=> [Peptide]-amide + Glyoxylate (R03874, EC 4.3.2.5)
  [Peptide]-glycine + 2 Ascorbate + Oxygen <=> this compound + 2 Monodehydroascorbate + H2O (R03912, EC 1.14.17.3)

The compound described above: [Peptide]-(2S)-2-hydroxyglycine
KEGG compound C03303
Also called: Peptidylamidoglycolate; Peptidyl(2-hydroxyglycine)

[Comment]
  Generic compound in reaction hierarchy

[Cross-references]
  PubChem: 6158
  ChEBI: 18122
